OptFlux repository model iCM925: Biosynthesis of vancomycin group antibiotics /// Polyketide sugar unit biosynthesis /// Streptomycin biosynthesis
Organism: an organism that the file does not name
1 reaction and 2 genes.

- dtdpglu => dtdp4d6dg + h2o in the cytoplasm. DTDPglucose 4,6-dehydratase (EC 4.2.1.46), encoded by Cbei_2578 or Cbei_4754.

Genes: Cbei_2578, Cbei_4754